E3 ubiquitin-protein ligase MARCH8 (gene MARCH8, UniProt Q5T0T0, HMDBP09269, locus 10q11.21); also called Cellular modulator of immune recognition, MARCH-VIII, Membrane-associated RING finger protein 8, Membrane-associated RING-CH protein VIII, RING finger protein 178, c-MIR

Organism: Homo sapiens
Type: enzyme
EC: 2.3.2.27
Location: Lysosome membrane; Multi-pass membrane protein; Multi-pass membrane protein; Multi-pass membrane protein; Cytoplasmic vesicle membrane; Early endosome membrane
General function: Involved in zinc ion binding
Specific function: E3 ubiquitin-protein ligase that mediates ubiquitination of CD86 and MHC class II proteins, such as HLA-DR alpha and beta, and promotes their subsequent endocytosis and sorting to lysosomes via multivesicular bodies. May also promote ubiquitination and endocytosis of TFRC and FAS
Domains: zf-C3HC4 (PF00097)

Associated metabolites
Adenosine monophosphate; Pyrophosphate; Adenosine triphosphate; Phosphate

Gene Ontology
Function: cation binding; zinc ion binding; transition metal ion binding; binding; metal ion binding; ion binding

References
PMID 14702039, PMID 15489334, PMID 15164054, PMID 12582153, PMID 14722266, PMID 18389477, PMID 19117940, PMID 19566897